MNXR197742: Protoporphyrinogen oxidase (aerobic)

Reaction: 2 protoporphyrin IX (MNXM1364476) + 6 H2O (WATER) = 2 protoporphyrinogen IX (MNXM351) + 3 O2 (MNXM735438)
Mass and charge balanced.
Compounds:
- protoporphyrin IX (MNXM1364476; chebi:57306), C34H32N4O4, charge -2, SMILES C=CC1=C(C)C2=N/C1=C\C1=C(C)C(CCC(=O)[O-])=C(/C=C3\N=C(/C=C4\N/C(=C\2)C(C=C)=C4C)C(C)=C3CCC(=O)[O-])N1
- H2O (WATER; mnx:WATER), H2O, charge 0, SMILES [H]O[H]
- protoporphyrinogen IX (MNXM351; chebi:57307), C34H38N4O4, charge -2, SMILES C=CC1=C2CC3=C(C)C(C=C)=C(CC4=C(C)C(CCC(=O)[O-])=C(CC5=C(CCC(=O)[O-])C(C)=C(CC(=C1C)N2)N5)N4)N3
- O2 (MNXM735438; chebi:15379), O2, charge 0, SMILES O=O
EC numbers: 1.3.3.4 (protoporphyrinogen oxidase)

The same reaction in each source database:
- BiGG PPPGO (Protoporphyrinogen oxidase (aerobic)): 3 H2O H2O + Protoporphyrin = 1.5 O2 O2 + Protoporphyrinogen IX
- BiGG PPPGO_mt (Protoporphyrinogen oxidase): 3 H2O H2O + Protoporphyrin = 1.5 O2 O2 + Protoporphyrinogen IX
- BiGG PPPGOm (Protoporphyrinogen oxidase mitochondrial): 6 H2O H2O + 2 Protoporphyrin = 3 O2 O2 + 2 Protoporphyrinogen IX
- SABIO-RK 3048: 3 O2 + 2 Protoporphyrinogen IX = 6 H2O + 2 Protoporphyrin
- VMH PPPGOm: 3 O2 + 2 Protoporphyrinogen IX => 6 Water + 2 Protoporphyrin
- VMH PPPH: 3 O2 + 2 Protoporphyrinogen IX => 6 Water + 2 Protoporphyrin
